GPD2: pathway-derived functional interactions
Reactome functional interaction network. Organism: Homo sapiens.

GPD2 is acted on by [expression control] SP3, SP4.